Function of the endolysosomal network in cholesterol homeostasis and metabolic-associated fatty liver disease (MAFLD)
Function of the endolysosomal network in cholesterol homeostasis and metabolic-associated fatty liver disease (MAFLD). Dyonne Y. Vos, et al. Mol Metab. 2021 Aug;50:101146. PMC8324686, F2

Working model of endosomal trafficking of LDLR. Following endocytosis, LDLR is transported to endosomes, where the receptor is directed to the late endosomes and lysosomes for PCSK9- or IDOL-mediated degradation or is retrieved from this pathway and recycled back to the plasma membrane. The CCC complex is known to facilitate recycling of LDLR by a direct interaction between CCC subunit COMMD1 with LDLR, whereas WASH drives formation of actin patches on endosomal sorting domains to regulate LDLR recycling. Although the function of retromer and retriever in LDLR recycling has not been fully elucidated, retromer might facilitate LDLR recycling by recruiting CCC and WASH complexes to the endosomal membrane, and retriever might regulate LDLR retrieval and recycling by coupling to SNX17, an adaptor protein binding to the NPxY-motif in the cytosolic tail of LDLR. ESCRT = endosomal sorting complex required for transport; Ub = ubiquitin.

Possible Homo sapiens genes, matched automatically to the figure's text: PCSK9, SNX17, LDLR
